1,2,3,4-tetrahydroisoquinoline
Homo sapiens, Comparative Toxicogenomics Database, MeSH C014843

1,2,3,4-tetrahydroisoquinoline analog binds to protein:
- DRD3 (PMID 15185375)

1,2,3,4-tetrahydroisoquinoline analog results in decreased activity of protein:
- MAOB (PMID 2296014)

1,2,3,4-tetrahydroisoquinoline results in decreased activity of protein:
- MAOB (PMID 2296014)

Interactions in context:
- IL6 protein results in decreased susceptibility to 1,2,3,4-tetrahydroisoquinoline (PMID 14737019)
